Pyridoxal 5'-phosphate biosynthesis in Pyrococcus horikoshii (strain ATCC 700860 / DSM 12428 / JCM 9974 / NBRC 100139 / OT-3)

Class: Cofactor biosynthesis

Member: Pyridoxal 5'-phosphate synthase subunit PdxS, gene pdxS (PH1355), UniProt O59080, EC 4.3.3.6
  aldehydo-D-ribose 5-phosphate + D-glyceraldehyde 3-phosphate + L-glutamine = pyridoxal 5'-phosphate + L-glutamate + phosphate + 3 H2O + H(+) [RHEA:31507]
  Evidence for the pathway: by sequence model
Member: Pyridoxal 5'-phosphate synthase subunit PdxT, gene pdxT (PH1354), UniProt O59079, EC 4.3.3.6, 3.5.1.2
  aldehydo-D-ribose 5-phosphate + D-glyceraldehyde 3-phosphate + L-glutamine = pyridoxal 5'-phosphate + L-glutamate + phosphate + 3 H2O + H(+) [RHEA:31507]
  L-glutamine + H2O = L-glutamate + NH4(+) [RHEA:15889]
  Function: Catalyzes the hydrolysis of glutamine to glutamate and ammonia as part of the biosynthesis of pyridoxal 5'-phosphate. The resulting ammonia molecule is channeled to the active site of PdxS.
  Evidence for the pathway: by sequence model
